# Tropisetron
KEGG drug group DG00062

Class
  Gastrointestinal agent
  DG01489  5-HT3-receptor antagonist
  DG01762  Antiemetic

Members
  D02130  Tropisetron (INN)
  D02041  Tropisetron hydrochloride (JAN)

Comment
  ATC code: A04AA03
